A human disease entry

[Genes]
(MARTS1) RAB3GAP2 (RAB3 GTPase activating non-catalytic protein subunit 2)
(MARTS2) RAB3GAP1 (RAB3 GTPase activating protein catalytic subunit 1)

The disease described above: Martsolf syndrome
KEGG disease H00797
Category: Congenital malformation

Martsolf syndrome is a rare autosomal recessive condition that shows symptoms similar to Warburg Micro syndrome. It is characterized by severe mental retardation, congenital cataract, microcephaly, bone and joint anomalies, and genital hypoplasia.

[Classification]
Human diseases in ICD-11 classification > 20 Developmental anomalies > Multiple developmental anomalies or syndromes > LD2F  Syndromes with multiple structural anomalies, without predominant body system involvement

[Cross-references]
ICD-11: LD2F.1Y
MeSH: C536028
OMIM: 212720 619420

[References]
Harbord MG et al. Microcephaly, mental retardation, cataracts, and hypogonadism in sibs: Martsolf's syndrome. J Med Genet 26:397-400 (1989) PMID:2738902
Ehara H et al. Martsolf syndrome in Japanese siblings. Am J Med Genet A 143A:973-8 (2007) doi:10.1002/ajmg.a.31626
Aligianis IA et al. Mutation in Rab3 GTPase-activating protein (RAB3GAP) noncatalytic subunit in a kindred with Martsolf syndrome. Am J Hum Genet 78:702-7 (2006) PMID:16532399 [MARTS1]
Handley MT et al. Mutation spectrum in RAB3GAP1, RAB3GAP2, and RAB18 and genotype-phenotype correlations in warburg micro syndrome and Martsolf syndrome. Hum Mutat 34:686-96 (2013) PMID:23420520 [MARTS2]
